Data on one enzyme class from the literature (BRENDA)
Reaction: (Xylbeta(1-3))x + H2O = (Xylbeta(1-3))x-y + (Xylbeta(1-3))y

Aoki, T.; Araki, T.; Kitamikado, M. Purification and characterization of an endo-beta-1,3-xylanase from Vibrio sp. (1988), Nippon Suisan Gakkaishi, 54, 277-281.
Organisms: Vibrio sp.
Substrates and products: beta-1,3-xylan + H2O -> xylose + xylooligosaccharides; does not act on xylobiose; xylopentaose + H2O -> xylose + xylotetraose + xylobiose + xylotriose (product: small amounts of xylobiose and xylotriose); xylotetraose + H2O -> xylose + xylotriose + xylobiose (product: small amount of xylobiose); xylotriose + H2O -> xylose + xylobiose
Inhibitors (-): Ag+; Cu2+; Fe3+ (1 mM, complete inhibition); Hg2+ (1 mM, complete inhibition); Mn2+; Pb2+; PCMB; Zn2+
Specific activity: 13.6 µmol/min/mg
Localisation: extracellular
Source tissue: culture medium
Molecular weight: 53000 Da (gel filtration)
pH optimum: 6-6.5
pH stability: 4.5-10 (4°C, 20 h, stable)
Thermal stability: 40 °C (pH 6.0, 15 min, stable below); 55 °C (pH 6.0, 15 min, complete loss of activity)

Chen, W.P.; Matsuo, M.; Yasui, T. beta-1,3-Xylanase and beta-1,4-xylanase action on rhodymenan (1986), Agric. Biol. Chem., 50, 1195-1200.
Organisms: Aspergillus terreus, Aspergillus terreus A-07
Substrates and products: beta-1,3-xylan + H2O -> xylose + xylooligosaccharides [Aspergillus terreus, Aspergillus terreus A-07]; rhodymenan + H2O -> beta-1,4-xylotriose + beta-1,4-linked xylooligosaccharides (product: beta-1,4-xylotriose and trace amounts of other beta-1,4-linked xylooligosaccharides) [Aspergillus terreus, Aspergillus terreus A-07]
Localisation: extracellular [Aspergillus terreus]
pH stability: 3-6 (30°C, 1 h, stable) [Aspergillus terreus]; 8 (30°C, 1 h, almost all activity is lost) [Aspergillus terreus]
Storage: 0°C, stable for more than 3 months [Aspergillus terreus]

Chen, W.P.; Matsuo, M.; Yasui, T. Purification and some properties of beta-1,3-xylanase from Aspergillus terreus A-07 (1986), Agric. Biol. Chem., 50, 1183-1194.
Organisms: Aspergillus terreus, Aspergillus terreus A-07
Substrates and products: beta-1,3-xylan + H2O -> xylose + xylooligosaccharides (action pattern of type I occurs in the hydrolysis by enzyme form EF-1, EF-2 and EF-5: beta-1,3-xylobiose, beta-1,3-xylotriose, beta-1,3-xylotetraose and an unknown disaccharide are liberated. The action pattern of type II occurs during hydrolysis by enzyme form EF-4 and EF-6. In the initial stage the enzyme produces mainly beta-1,2-xylobiose, beta-1,3-xylotriose and beta-1,3-xylotetraose. As hydrolysis proceeds an isomeric xylotriose is detectable as well as xylose, beta-1,3-xylobiose, beta-1,3-xylotriose and beta-1,3-xylotetraose) [Aspergillus terreus, Aspergillus terreus A-07]
Inhibitors (-): Hg2+ (1 mM, strong inhibition) [Aspergillus terreus]; Mn2+ (1 mM, strong inhibition) [Aspergillus terreus]; N-bromosuccinimide (1 mM, strong inhibition) [Aspergillus terreus]
Specific activity: 6.4 µmol/min/mg (enzyme form EF-3 and EF-5) [Aspergillus terreus]; 8.5 µmol/min/mg (enzyme form EF-4) [Aspergillus terreus]; 9.3 µmol/min/mg (enzyme form EF-2) [Aspergillus terreus]; 13.3 µmol/min/mg (enzyme form EF-6) [Aspergillus terreus]; 15.2 µmol/min/mg (enzyme form EF-1) [Aspergillus terreus]
pH optimum: 4 (enzyme form EF-4) [Aspergillus terreus]; 4.5 (enzyme forms EF-5 and EF-6) [Aspergillus terreus]; 5 (enzyme forms EF-1 and EF-3) [Aspergillus terreus]; 5.5 (enzyme form EF-2) [Aspergillus terreus]
Temperature optimum: 40 °C (enzyme form EF-4 and EF-5) [Aspergillus terreus]; 45 °C (enzyme form EF-2) [Aspergillus terreus]; 50 °C (enzyme form EF-3 and EF-6) [Aspergillus terreus]; 55 °C (enzyme form EF-1) [Aspergillus terreus]
Thermal stability: 50 °C (pH 4.5, 1 h, enzyme forms EF-5 and EF-6, stable up to) [Aspergillus terreus]; 60 °C (pH 4.5, 1 h, enzyme forms EF-1, EF-2, EF-3 and EF-4 are stable, enzyme form EF-5 and EF-6 rapidly lose activity) [Aspergillus terreus]; 70 °C (pH 4.5, 1 h, rapid decrease of activity of enzyme forms EF-1, EF-2, EF-3 and EF-4) [Aspergillus terreus]
Purification: 6 different enzyme forms: EF-1, EF-2, EF-3, EF-4, EF-5 and EF-6 [Aspergillus terreus]

Horikoshi, K.; Atsukawa, Y. Xylanase produced by alkalophilic Bacillus No. C-59-2 (1973), Agric. Biol. Chem., 37, 2097-2103.
Organisms: Bacillus sp. (in: Bacteria), Bacillus sp. (in: Bacteria) No. C-59-2
Substrates and products: beta-1,3-xylan + H2O -> xylose + xylooligosaccharides [Bacillus sp. (in: Bacteria), Bacillus sp. (in: Bacteria) No. C-59-2]
Inhibitors (-): Ag2+ [Bacillus sp. (in: Bacteria)]; Cd2+ [Bacillus sp. (in: Bacteria)]; Hg2+ [Bacillus sp. (in: Bacteria)]
Specific activity: 35 µmol/min/mg [Bacillus sp. (in: Bacteria)]
pH optimum: 6-8 [Bacillus sp. (in: Bacteria)]
pH range: 4-10 (about 50% of maximal activity at pH 4.0 and at pH 10.0) [Bacillus sp. (in: Bacteria)]
Temperature optimum: 60 °C [Bacillus sp. (in: Bacteria)]
Temperature range: 30-70 °C (about 20% of maximal activity at 30°C and at 70°C) [Bacillus sp. (in: Bacteria)]
pH stability: 5-9 (50°C, 10 min, stable) [Bacillus sp. (in: Bacteria)]; 7-7.5 (60°C, 10 min, stable) [Bacillus sp. (in: Bacteria)]
Stability: Ca2+ stabilizes [Bacillus sp. (in: Bacteria)]

Araki, T.; Aoki, T.; Kitamikado, M. Isolation and identification of a beta-1,3-xylanase-producing bacterium (1987), Nippon Suisan Gakkaishi, 53, 2077-2081.
Organisms: Vibrio sp.
Natural substrates and products: beta-1,3-xylan + H2O -> ? (enzyme production is induced by beta-1,3-xylan)
Substrates and products: beta-1,3-xylan + H2O -> xylose + xylooligosaccharides
pH optimum: 6-7.5
Application: synthesis (the enzyme may be an essential component for the preparation of protoplasts from some groups of seaweed)

Araki, T.; Hashikawa, S.; Morishita, T. Cloning, sequencing, and expression in Escherichia coli of the new gene encoding beta-1,3-xylanase from a marine bacterium, Vibrio sp. strain XY-214 (2000), Appl. Environ. Microbiol., 66, 1741-1743.
Organisms: Vibrio sp., Vibrio sp. XY-214
Substrates and products: beta-1,3-xylan + H2O -> xylose + xylooligosaccharides [Vibrio sp., Vibrio sp. XY-214]
Cloning: expression in Escherichia coli DH5alpha [Vibrio sp.]

Yamaura, I.; Matsumoto, T.; Funatsu, M.; Mukai, E. Purification and some properties of endo-1,3-beta-D-xylanase from Pseudomonas sp. PT-5 (1990), Agric. Biol. Chem., 54, 921-926.
Organisms: Pseudomonas sp., Pseudomonas sp. PT-5
Substrates and products: beta-1,3-xylan + H2O -> xylose + xylooligosaccharides [Pseudomonas sp., Pseudomonas sp. PT-5]
Metals and ions: Co2+ (activates) [Pseudomonas sp.]; Mg2+ (activates) [Pseudomonas sp.]
Activators (+): dithiothreitol (activates) [Pseudomonas sp.]
Inhibitors (-): EDTA [Pseudomonas sp.]; Hg2+ [Pseudomonas sp.]; N-bromosuccinimide [Pseudomonas sp.]; SDS [Pseudomonas sp.]
Subunits: monomer (1 * 35000, SDS-PAGE) [Pseudomonas sp.]
Molecular weight: 35000 Da (1 * 35000, SDS-PAGE) [Pseudomonas sp.]; 36000 Da (gel filtration) [Pseudomonas sp.]
pH optimum: 7.5 [Pseudomonas sp.]
pH stability: 5.5-8 (4°C, 20 h, stable) [Pseudomonas sp.]

Araki, T.; Inoue, N.; Morishita, T. Purification and characterization of beta-1,3-xylanase from a marine bacterium Alcaligenes sp. XY-234 (1998), J. Gen. Appl. Microbiol., 44, 269-274.
Organisms: Alcaligenes sp., Alcaligenes sp. XY-234
Substrates and products: beta-1,3-xylan + H2O -> xylose + xylooligosaccharides [Alcaligenes sp., Alcaligenes sp. XY-234]; no hydrolysis of xylobiose and p-nitrophenyl-beta-D-xyloside [Alcaligenes sp., Alcaligenes sp. XY-234]; xylopentaose + H2O -> xylose + xylotetraose + xylobiose + xylotriose [Alcaligenes sp., Alcaligenes sp. XY-234]; xylotetraose + H2O -> xylose + xylotriose + xylobiose [Alcaligenes sp., Alcaligenes sp. XY-234]; xylotriose + H2O -> xylose + xylobiose [Alcaligenes sp., Alcaligenes sp. XY-234]
Inhibitors (-): Ag+ (1 mM, over 90% inhibition) [Alcaligenes sp.]; Al3+ (1 mM AlCl3, strong) [Alcaligenes sp.]; Cu2+ (1 mM CuCl2, strong) [Alcaligenes sp.]; Fe3+ (1 mM FeCl3, strong) [Alcaligenes sp.]; Hg2+ (1 mM, strong) [Alcaligenes sp.]; N-bromosuccinimide [Alcaligenes sp.]; Pb(CH3COO)2 (1 mM, strong) [Alcaligenes sp.]; Pb2+ (1 mM, over 90% inhibition) [Alcaligenes sp.]; Zn2+ (1 mM, over 90% inhibition) [Alcaligenes sp.]
Specific activity: 17.5 µmol/min/mg [Alcaligenes sp.]
Source tissue: culture medium [Alcaligenes sp.]
Subunits: x * 59000, SDS-PAGE [Alcaligenes sp.]
Molecular weight: 59000 Da (x * 59000, SDS-PAGE) [Alcaligenes sp.]
pH optimum: 7.5 [Alcaligenes sp.]
Temperature optimum: 40 °C [Alcaligenes sp.]
pH stability: 4 (4°C, 24 h, 35% loss of activity) [Alcaligenes sp.]; 6-10 (4°C, 24 h, enzyme retains 90-100% of activity) [Alcaligenes sp.]; 12 (4°C, 24 h, retains 70% of its activity) [Alcaligenes sp.]
Thermal stability: 40 °C (pH 7.5, 10 min, stable below) [Alcaligenes sp.]; 50 °C (pH 7.5, 10 min, 70% loss of activity) [Alcaligenes sp.]; 60 °C (pH 7.5, 10 min, 99% loss of activity) [Alcaligenes sp.]

Araki, T.; Tani, S.; Maeda, K.; Hashikawa, S.; Nakagawa, H.; Morishita, T. Purification and characterization of beta-1,3-xylanase from a marine bacterium Vibrio sp. XY-214 (1999), Biosci. Biotechnol. Biochem., 63, 2017-2019.
Organisms: Vibrio sp., Vibrio sp. XY-214
Substrates and products: beta-1,3-xylan + H2O -> xylose + xylooligosaccharides [Vibrio sp., Vibrio sp. XY-214]
Inhibitors (-): Al3+ [Vibrio sp.]; Cu2+ (1 mM, complete inhibition) [Vibrio sp.]; dithiothreitol [Vibrio sp.]; Fe3+ [Vibrio sp.]; Hg2+ (1 mM, complete inhibition) [Vibrio sp.]; Mn2+ [Vibrio sp.]; N-bromosuccinimide (1 mM, complete inhibition) [Vibrio sp.]; PCMB [Vibrio sp.]
Specific activity: 9.9 µmol/min/mg [Vibrio sp.]
Subunits: x * 52000, SDS-PAGE [Vibrio sp.]
Molecular weight: 52000 Da (x * 52000, SDS-PAGE) [Vibrio sp.]
pH optimum: 7 [Vibrio sp.]
Temperature optimum: 37 °C [Vibrio sp.]
pH stability: 5-8 (4°C, 20 h, stable) [Vibrio sp.]
Thermal stability: 30 °C (stable below) [Vibrio sp.]
Application: synthesis (preparation of a large number of protoplasts are isolated from Porphyra yezoensis, Phorphyra tenera, and Bangia atropurpurea) [Vibrio sp.]

Sa-Pereira, P.; Carvalho, A.S.L.; Costa-Ferreira, M.; Aires-Barros, M.R. Thermostabilization of Bacillus subtilis CCMI 966 xylanases with trehalose. Study of deactivation kinetics (2004), Enzyme Microb. Technol., 34, 278-282.
Organisms: Bacillus subtilis
Localisation: extracellular
pI: 4.6-4.7 (or higher, enzyme Xyl I); 7.5 (enzyme Xyl II)
Thermal stability: 60 °C (Xyl I, 3 h, 20% of initial activity); 60 °C (Xyl I, 3 h, presence of 0.5 M trehalose, 50% of initial activity); 60 °C (Xyl II, 3 h, complete inactivation); 60 °C (Xyl II, 3 h, presence of 0.5 M trehalose, 50% of initial activity); 70 °C (Xyl I, 3 h, no activity); 70 °C (Xyl I, 3 h, presence of 0.5 M trehalose, 36% of initial activity); 70 °C (Xyl II, 3 h, presence of 0.5 M trehalose, 50% of initial activity)

Sa-Pereira, P.; Costa-Ferreira, M.; Aires-Barros, M.R. Enzymatic properties of a neutral endo-1,3(4)-beta-xylanase Xyl II from Bacillus subtilis (2002), J. Biotechnol., 94, 265-275.
Organisms: Bacillus subtilis
Substrates and products: carboxymethylcellulose + H2O -> ?; laminarin + H2O -> ?; xylan (birchwood) + H2O -> xylotetraose + ? (product: xylotetraose is main product of xylan degradation); xylan (larchwood) + H2O -> xylotetraose + ? (product: xylotetraose is main product of xylan degradation); xylan (oat spelts) + H2O -> xylotetraose + ? (product: xylotetraose is main product of xylan degradation)
Specific activity: 207 µmol/min/mg (xylan (oat spelts), pH 6.0, 30°C); 225 µmol/min/mg (xylan (birchwood), pH 6.0, 30°C); 226 µmol/min/mg (laminarin, pH 6.0, 30°C); 253 µmol/min/mg (xylan (larchwood), pH 6.0, 30°C)
Localisation: extracellular
Subunits: enzyme shows no xylan-binding domain; multimer (x * 20000, SDS-PAGE, x * 20000-24000, gel filtration)
Molecular weight: 20000 Da (x * 20000, SDS-PAGE, x * 20000-24000, gel filtration); 340000 Da (PAGE)
pH optimum: 6
pH range: 5-8
Temperature optimum: 60 °C (activity increases with temperature, denaturation above)
pI: 7.5 (isoelectric focusing)
Thermal stability: 40 °C (180 min, stable); 50 °C (92 min, 50% loss of activity); 60 °C (20 min, 50% loss of activity); 70 °C (8 min, 50% loss of activity)
Purification: partial

Sakaguchi, K.; Kiyohara, M.; Watanabe, N.; Yamaguchi, K.; Ito, M.; Kawamura, T.; Tanaka, I. Preparation and preliminary X-ray analysis of the catalytic module of beta-1,3-xylanase from the marine bacterium Vibrio sp. AX-4 (2004), Acta Crystallogr. Sect. D, 60, 1470-1472.
Organisms: Vibrio sp.
Crystal structure: sitting-drop and hanging-drop vapour-diffusion method, crystals belong to space group P2(1)2(1)2(1), with unit-cell parameters a = 51.6 A, b = 75.8 A, c = 82.0 A. X-ray diffraction data are collected to 1.44 A resolution

Kiyohara, M.; Sakaguchi, K.; Yamaguchi, K.; Araki, T.; Nakamura, T.; Ito, M. Molecular cloning and characterization of a novel beta-1,3-xylanase possessing two putative carbohydrate-binding modules from a marine bacterium Vibrio sp. strain AX-4 (2005), Biochem. J., 388, 949-957.
Organisms: Vibrio sp.
Substrates and products: beta-1,3-xylan + H2O -> disaccharides + trisaccharides + tetrasaccharides (product: disaccharides, trisaccharides and tetrasaccharides are the major products, whereas the monosaccharides, pentasaccharides and oligosaccharides with more than five xylose units are produces at small quantities); glycol-beta-1,3-xylan + H2O -> xylose + ?; xylopentaose + H2O -> xylose + ?; xylotetraose + H2O -> xylose + ?
Inhibitors (-): Cu2+ (1 mM); Hg2+; Mn2+ (1 mM); Pb2+ (1 mM)
KM: 0.74 mM for xylotetraose (pH 7.5, 37°C); 0.75 mM for xylopentaose (pH 7.5, 37°C)
kcat: 350 s-1 for xylotetraose (pH 7.5, 37°C); 14000 s-1 for xylopentaose (pH 7.5, 37°C)
Specific activity: 4.7 µmol/min/mg
Variants: E138D (activity is extremely low); E138Q (inactive mutant); E234D (activity is extremely low); E234Q (inactive mutant)
pH optimum: 7-7.5
Temperature optimum: 37 °C
Temperature range: 37-60 °C (37°C: optimum, 60°C: does not hydrolyze beta-1,3-xylan above 60°C at pH 7.5)
Cloning: wild-type and mutant enzymes are expressed in Escherichia coli
Purification: recombinant

Hashimoto, H.; Tamai, Y.; Okazaki, F.; Tamaru, Y.; Shimizu, T.; Araki, T.; Sato, M. The first crystal structure of a family 31 carbohydrate-binding module with affinity to beta-1,3-xylan (2005), FEBS Lett., 579, 4324-4328.
Organisms: Alcaligenes sp., Alcaligenes sp. XY-234
Crystal structure: structure of recombinant carbohydrate-binding module of beta-1,3-xylanase is determined at a resolution of 1.25 A [Alcaligenes sp.]

Kiyohara, M.; Hama, Y.; Yamaguchi, K.; Ito, M. Structure of beta-1,3-xylooligosaccharides generated from Caulerpa racemosa var. laete-virens beta-1,3-xylan by the action of beta-1,3-xylanase (2006), J. Biochem., 140, 369-373.
Organisms: Vibrio sp., Vibrio sp. AX4
Substrates and products: beta-1,3-xylan + H2O -> xylose + xylooligosaccharides [Vibrio sp., Vibrio sp. AX4]
Cloning: expressed in Escherichia coli BL21(DELTADE3)pLysS cells [Vibrio sp.]

Kiyohara, M.; Sakaguchi, K.; Yamaguchi, K.; Araki, T.; Ito, M. Characterization and application of carbohydrate-binding modules of beta-1,3-xylanase XYL4 (2009), J. Biochem., 146, 633-641.
Organisms: Vibrio sp. AX-4
Natural substrates and products: beta-1,3-xylan + H2O -> ?
Substrates and products: XYL4, an endo-type enzyme, contains two putative carbohydrate-binding modules, CBMs, belonging to family 31 in the C-terminal region. Repeating CBMs bind specifically to insoluble beta-1,3-xylan, but not to beta-1,4-xylan, Avicel, beta-1,4-mannan, curdlan, chitin or soluble glycol-beta-1,3-xylan, through hydrophobic interaction. Binding specificities of XYL4 and its mutants, overview
Metals and ions: NaCl (both the enzyme and the binding activities for insoluble beta-1,3-xylan but not soluble glycol-beta-1,3-xylan, are enhanced by NaCl)
KM: binding specificities and dissociation constants of XYL4 and its mutants with different polysaccharides and glycol-beta-1,3-xylan and beta-1,3-xylan, overview
Variants: construction of five different XYL4 deletion mutants, CBM-1, CBM-2, CBM-1-2, CM-CBM-1, and CM, possessing a catalytic module
Subunits: XYL4 is a modular enzyme composed of an N-terminal catalytic module belonging to glycoside hydrolase family 26 and two putative carbohydrate-binding modules belonging to family 31 in the C-terminal region, sequence determination, overview
pH optimum: 7.5 (assay at)
Temperature optimum: 37 °C (assay at)
Cloning: gene xyl4, DNA and amino acid sequence determination and comparison, expression of His-tagged wild-type and mutant enzymes in Escherichia coli strain BL21(DE3)
Purification: recombinant His-tagged wild-type and mutant enzymes from Escherichia coli strain BL2(DE3) by nickel affinity and beta-1,3-xylan affinity chromatography and gel filtration

Okazaki, F.; Ogino, C.; Kondo, A.; Mikami, B.; Kurebayashi, Y.; Tsuruta, H. Expression, crystallization and preliminary X-ray diffraction studies of thermostable beta-1,3-xylanase from Thermotoga neapolitana strain DSM 4359 (2011), Acta Crystallogr. Sect. F, 67, 779-781.
Organisms: Thermotoga neapolitana, Thermotoga neapolitana DSM 4359
Crystal structure: to 1.8 A resolution, space group P21 [Thermotoga neapolitana]
Cloning: expression in Escherichia coli [Thermotoga neapolitana]

Umemoto, Y.; Shibata, T.; Araki, T. D-Xylose isomerase from a marine bacterium, Vibrio sp. strain XY-214, and D-xylulose production from beta-1,3-xylan (2012), Mar. Biotechnol., 14, 10-20.
Organisms: Vibrio sp., Vibrio sp. XY-214
Substrates and products: beta-1,3-xylan + H2O -> beta-1,3-D-xylobiose + ? (product: main product, with D-xylose and beta-1,3-D-xylotriose as minor products) [Vibrio sp., Vibrio sp. XY-214]
Subunits: x * 49264, calculated [Vibrio sp.]
Molecular weight: 49264 Da (x * 49264, calculated) [Vibrio sp.]
Cloning: expression in Escherichia coli [Vibrio sp.]
Application: synthesis (production of D-ylulose from beta-1,3-xylan, of the killer alga Caulerpa taxifolia. The synergistic action of beta-1,3-xylanase TxyA and beta-1,3-xylosidase XloA from Vibrio sp. strain XY-214 enables efficient saccharification of beta-1,3-xylan to D-xylose. D-Xylose is then converted to D-xylulose by using XylA) [Vibrio sp.]

Okazaki, F.; Nakashima, N.; Ogino, C.; Tamaru, Y.; Kondo, A. Biochemical characterization of a thermostable beta-1,3-xylanase from the hyperthermophilic eubacterium, Thermotoga neapolitana strain DSM 4359 (2013), Appl. Microbiol. Biotechnol., 97, 6749-6757.
Organisms: Thermotoga neapolitana, Thermotoga neapolitana DSM 4359
Natural substrates and products: beta-1,3-xylan + H2O -> beta-1,3-xylobiose + beta-1,3-xylotriose + ? [Thermotoga neapolitana, Thermotoga neapolitana DSM 4359]
Substrates and products: beta-1,3-xylan + H2O -> beta-1,3-xylobiose + beta-1,3-xylotriose + ? (best substrate) [Thermotoga neapolitana, Thermotoga neapolitana DSM 4359]; glycol beta-1,3-xylan + H2O -> ? [Thermotoga neapolitana, Thermotoga neapolitana DSM 4359]; the enzyme does not hydrolyze beta-1,4-xylan, Avicel, carboxymethyl cellulose, laminarin, beta-1,4-mannan, starch, or various 4-nitrophenyl (pNP)-glycosides (pNP-alpha-glucosides, pNP-alpha-glucosides, pNP-alpha-galactosides, pNP-beta-galactosides, pNP-alpha-mannosides, pNP-beta-mannosides, pNP-alpha-xyloside, pNP-beta-xylosides, pNP-alpha-fucosides and pNP-beta-fucosides) [Thermotoga neapolitana, Thermotoga neapolitana DSM 4359]
Metals and ions: Ca2+, Mg2+, and Na+ have no significant effects on enzyme activity [Thermotoga neapolitana]
Inhibitors (-): Ag+ (complete inhibition at 1 mM) [Thermotoga neapolitana]; Cu2+ (complete inhibition at 1 mM) [Thermotoga neapolitana]; Fe2+ (complete inhibition at 1 mM) [Thermotoga neapolitana]; Mn2+ (complete inhibition at 1 mM) [Thermotoga neapolitana]; dithiothreitol, and EDTA have no significant effects on enzyme activity [Thermotoga neapolitana]; N-bromosuccinimide (complete inhibition at 1 mM) [Thermotoga neapolitana]; Ni2+ (45-55% inhibition at 1 mM) [Thermotoga neapolitana]; Zn2+ (complete inhibition at 1 mM) [Thermotoga neapolitana]
kcat: 322.6 s-1 for glycol beta-1,3-xylan (at pH 6.5 and 85°C) [Thermotoga neapolitana]; 588.2 s-1 for beta-1,3-xylan (at pH 6.5 and 85°C) [Thermotoga neapolitana]
Variants: E126Q (inactive) [Thermotoga neapolitana]; E126Q/E238Q (inactive) [Thermotoga neapolitana]; E238Q (inactive) [Thermotoga neapolitana]
Subunits: x * 38000, SDS-PAGE [Thermotoga neapolitana]; x * 38033, calculated from amino acid sequence [Thermotoga neapolitana]
Molecular weight: 38000 Da (x * 38000, SDS-PAGE) [Thermotoga neapolitana]; 38033 Da (x * 38033, calculated from amino acid sequence) [Thermotoga neapolitana]
pH optimum: 6.5 [Thermotoga neapolitana]
Temperature optimum: 85 °C [Thermotoga neapolitana]
pI: 5 (calculated from amino acid sequence) [Thermotoga neapolitana]
pH stability: 3-10 (the enzyme remains stable at pH 3.0-10.0 after incubation at 4°C for 20 h) [Thermotoga neapolitana]
Thermal stability: 80-85 °C (the enzyme activity half-life is 23.9 h at 85°C and retains over 80% of initial activity at 80°C for 24 h) [Thermotoga neapolitana]
Cloning: expressed in Escherichia coli BL21(DE3) cells [Thermotoga neapolitana]
Purification: HisTrap HP column chromatography and HiTrap Q column chromatography [Thermotoga neapolitana]

Kudou, M.; Okazaki, F.; Asai-Nakashima, N.; Ogino, C.; Kondo, A. Expression of cold-adapted beta-1,3-xylanase as a fusion protein with a ProS2 tag and purification using immobilized metal affinity chromatography with a high concentration of ArgHCl (2015), Biotechnol. Lett., 37, 89-94.
Organisms: Psychroflexus torquis
Subunits: x * 63000, SDS-PAGE
Molecular weight: 63000 Da (x * 63000, SDS-PAGE)
Cloning: expressed as a fusion protein with tandem repeats of the N-terminal domain of Protein S from Myxocuccus xanthus in Escherichia coli BL21(DE3) cells. ArgHCl efficiently solubilizes the fusion protein
Purification: nickel affinity column chromatography and Superdex 200 gel filtration

Goddard-Borger, E.D.; Sakaguchi, K.; Reitinger, S.; Watanabe, N.; Ito, M.; Withers, S.G. Mechanistic insights into the 1,3-xylanases: useful enzymes for manipulation of algal biomass (2012), J. Am. Chem. Soc., 134, 3895-3902.
Organisms: Vibrio sp.
Natural substrates and products: beta-1,3-xylan + H2O -> xylose + xylooligosaccharides
Substrates and products: 2-oxo-4-(trifluoromethyl)-2H-chromen-7-yl 3-O-(3-O-methyl-etab-D-xylopyranosyl)-beta-D-xylopyranoside + H2O -> ?; 2-oxo-4-(trifluoromethyl)-2H-chromen-7-yl 3-O-beta-D-xylopyranosyl-beta-D-xylopyranoside + H2O -> ?; 2-oxo-4-(trifluoromethyl)-2H-chromen-7-yl beta-D-xylopyranosyl-(1->3)-beta-D-xylopyranosyl-(1->3)-beta-D-xylopyranoside + H2O -> beta-D-xylopyranosyl-(1->3)-beta-D-xylopyranosyl-(1->3)-beta-D-xylopyranose + 4-(trifluoromehtyl)umbelliferone; beta-1,3-xylan + H2O -> D-xylose + xylooligosaccharides; no activity on 4-methylumbelliferyl beta-D-xylopyranosyl-(1->4)-beta-D-xyloside
Inhibitors (-): (3R,4R)-4-hydroxy-3-[beta-D-xylopyranosyl-(1->3)-beta-D-xylopyranosyloxy]-piperidine (competitive); (3R,4R)-4-hydroxy-3-[beta-D-xylopyranosyloxy]-piperidine (competitive); 22,4-dinitrophenyl-beta-D-xylopyranosyl-(1->3)-beta-D-xylopyranosyl-(1->3)2-deoxy-2-fluoro-beta-D-xylopyranoside; phenyl 1-thio-beta-D-xylopyranoside; phenyl 4-O-beta-D-xylopyranosyl-1-thio-beta-D-xylopyranoside; phenyl beta-D-xylopyranosyl-(1->3)-1-thio-beta-D-xylopyranoside
Ki: 0.002 mM for (3R,4R)-4-hydroxy-3-[beta-D-xylopyranosyl-(1->3)-beta-D-xylopyranosyloxy]-piperidine (at pH 7.5 and 37°C); 0.0031 mM for (3R,4R)-4-hydroxy-3-[beta-D-xylopyranosyloxy]-piperidine (at pH 7.5 and 37°C)
KM: 0.0038 mM for 2-oxo-4-(trifluoromethyl)-2H-chromen-7-yl beta-D-xylopyranosyl-(1->3)-beta-D-xylopyranosyl-(1->3)-beta-D-xylopyranoside (at pH 7.5 and 37°C); 1.7 mM for 2-oxo-4-(trifluoromethyl)-2H-chromen-7-yl 3-O-beta-D-xylopyranosyl-beta-D-xylopyranoside (at pH 7.5 and 37°C); 71 mM for 2-oxo-4-(trifluoromethyl)-2H-chromen-7-yl 3-O-(3-O-methyl-etab-D-xylopyranosyl)-beta-D-xylopyranoside (at pH 7.5 and 37°C)
kcat: 0.89 s-1 for 2-oxo-4-(trifluoromethyl)-2H-chromen-7-yl beta-D-xylopyranosyl-(1->3)-beta-D-xylopyranosyl-(1->3)-beta-D-xylopyranoside (at pH 7.5 and 37°C); 1.9 s-1 for 2-oxo-4-(trifluoromethyl)-2H-chromen-7-yl 3-O-beta-D-xylopyranosyl-beta-D-xylopyranoside (at pH 7.5 and 37°C); 2.1 s-1 for 2-oxo-4-(trifluoromethyl)-2H-chromen-7-yl 3-O-(3-O-methyl-etab-D-xylopyranosyl)-beta-D-xylopyranoside (at pH 7.5 and 37°C)
kcat/KM: 1.1 mM-1 s-1 for 2-oxo-4-(trifluoromethyl)-2H-chromen-7-yl 3-O-beta-D-xylopyranosyl-beta-D-xylopyranoside (at pH 7.5 and 37°C); 3 mM-1 s-1 for 2-oxo-4-(trifluoromethyl)-2H-chromen-7-yl 3-O-(3-O-methyl-etab-D-xylopyranosyl)-beta-D-xylopyranoside (at pH 7.5 and 37°C); 230 mM-1 s-1 for 2-oxo-4-(trifluoromethyl)-2H-chromen-7-yl beta-D-xylopyranosyl-(1->3)-beta-D-xylopyranosyl-(1->3)-beta-D-xylopyranoside (at pH 7.5 and 37°C)
Cloning: expressed in Escherichia coli

Liang, W.; Fang, T.; Lin, H.; Liu, T.; Lu, W.; Tzou, W.; Tang, S.; Lin, F.; Liu, S.; Pan, C. Cloning, expression, and characterization of Pseudomonas vesicularis MA103 beta-1,3-xylanase in Escherichia coli ClearColi BL21(DE3) (2015), Fish. Sci., 81, 1135-1143 .
Organisms: Brevundimonas vesicularis, Brevundimonas vesicularis MA103
Substrates and products: beta-1,3-xylan + H2O -> ? [Brevundimonas vesicularis, Brevundimonas vesicularis MA103]
Metals and ions: Cd2+ (1 mM, activation to 103% of control. 10 mM, 28% loss of activity) [Brevundimonas vesicularis]; Co2+ (1 mM, activation to 102% of control. 10 mM, 71% loss of activity) [Brevundimonas vesicularis]; Cu2+ (10 mM, activation to 114% of control) [Brevundimonas vesicularis]; Fe2+ (1 mM, activation to 104% of control. 10 mM, 31% loss of activity) [Brevundimonas vesicularis]; Mn2+ (1 mM, activation to 110% of control. 10 mM, activation to 122% of control) [Brevundimonas vesicularis]; Na+ (1 mM, activation to 102% of control. 10 mM, activation to 106% of control) [Brevundimonas vesicularis]; Sr2+ (1 mM, activation to 108% of control. 10 mM, 4% loss of activity) [Brevundimonas vesicularis]
Inhibitors (-): 2-mercaptoethanol (1 mM, 95% loss of activity) [Brevundimonas vesicularis]; Ca2+ (1 mM, 7% loss of activity. 10 mM, 18% loss of activity) [Brevundimonas vesicularis]; Cd2+ (1 mM, activation to 103% of control. 10 mM, 28% loss of activity) [Brevundimonas vesicularis]; Co2+ (1 mM, activation to 102% of control. 10 mM, 71% loss of activity) [Brevundimonas vesicularis]; Cs+ (5 mM, 4% loss of activity. 10 mM, 6% loss of activity) [Brevundimonas vesicularis]; Fe2+ (1 mM, activation to 104% of control. 10 mM, 31% loss of activity) [Brevundimonas vesicularis]; Hg2+ (1 mM, 60% loss of activity. 10 mM, 74% loss of activity) [Brevundimonas vesicularis]; K+ (1 mM, 20% loss of activity. 10 mM, 19% loss of activity) [Brevundimonas vesicularis]; Mg2+ (10 mM, 10% loss of activity) [Brevundimonas vesicularis]; Sr2+ (1 mM, activation to 108% of control. 10 mM, 4% loss of activity) [Brevundimonas vesicularis]; Zn2+ (1 mM, 9% loss of activity. 10 mM, 62% loss of activity) [Brevundimonas vesicularis]
Molecular weight: 63168 Da (calculated from sequence) [Brevundimonas vesicularis]; 91000 Da (SDS-PAGE, recombinant enzyme) [Brevundimonas vesicularis]
pH optimum: 7.5 [Brevundimonas vesicularis]
pH range: 4-9 (pH 4.0: 32% of maximal activity, pH 9.0: 40% of maximal activity) [Brevundimonas vesicularis]
Temperature optimum: 35 °C [Brevundimonas vesicularis]
Temperature range: 35-40 °C (35°C: optimum, 40°C: 82% of maximal activity) [Brevundimonas vesicularis]
pH stability: 6-8 (1 h, 35°C, the enzyme remains stable at pH 6.0-8.0 with more than 90 % of activity) [Brevundimonas vesicularis]
Thermal stability: 35 °C (stable at 0-35°C for 1 h) [Brevundimonas vesicularis]; 60 °C (1 h, complete loss of activity) [Brevundimonas vesicularis]
Cloning: cloned into pET-39b(+) expression vector and transformed into Escherichia coli ClearColi BL21(DE3) [Brevundimonas vesicularis]

Cai, Z.W.; Ge, H.H.; Yi, Z.W.; Zeng, R.Y.; Zhang, G.Y. Characterization of a novel psychrophilic and halophilic beta-1,3-xylanase from deep-sea bacterium, Flammeovirga pacifica strain WPAGA1 (2018), Int. J. Biol. Macromol., 118, 2176-2184 .
Organisms: Flammeovirga pacifica, Flammeovirga pacifica WPAGA1
Substrates and products: beta-1,3-xylan + H2O -> ? [Flammeovirga pacifica, Flammeovirga pacifica WPAGA1]; glycol beta-1,3-xylan + H2O -> ? [Flammeovirga pacifica, Flammeovirga pacifica WPAGA1]
Metals and ions: Ba2+ (10 mM, activation to 104.65% of control) [Flammeovirga pacifica]; Ca2+ (10 mM, activation to 113.13% of control) [Flammeovirga pacifica]; Mg2+ (10 mM, activation to 118.73% of control) [Flammeovirga pacifica]; Na+ (10 mM, activation to 121.5% of control) [Flammeovirga pacifica]
Activators (+): EDTA (10 mM, activation to 105.32% of control) [Flammeovirga pacifica]
Inhibitors (-): Co2+ (10 mM, 32% loss of activity) [Flammeovirga pacifica]; Cu2+ (10 mM, 63% loss of activity) [Flammeovirga pacifica]; Fe3+ (10 mM, 64% loss of activity) [Flammeovirga pacifica]; K+ (10 mM, 3% loss of activity) [Flammeovirga pacifica]; Mn2+ (10 mM, 7% loss of activity) [Flammeovirga pacifica]; Ni2+ (10 mM, 59% loss of activity) [Flammeovirga pacifica]; Zn2+ (10 mM, 66% loss of activity) [Flammeovirga pacifica]
KM: 4.32 mM for glycol beta-1,3-xylan (20°C, pH 7.5, 1.5 mM NaCl) [Flammeovirga pacifica]; 5.06 mM for glycol beta-1,3-xylan (20°C, pH 7.5, 0 mM NaCl) [Flammeovirga pacifica]; 5.41 mM for beta-1,3-xylan (20°C, pH 7.5, 0 mM NaCl) [Flammeovirga pacifica]; 6.01 mM for beta-1,3-xylan (20°C, pH 7.5, 1.5 mM NaCl) [Flammeovirga pacifica]
kcat: 529.22 s-1 for beta-1,3-xylan (20°C, pH 7.5, 0 mM NaCl) [Flammeovirga pacifica]; 529.22 s-1 for glycol beta-1,3-xylan (20°C, pH 7.5, 0 mM NaCl) [Flammeovirga pacifica]; 837.11 s-1 for glycol beta-1,3-xylan (20°C, pH 7.5, 1.5 mM NaCl) [Flammeovirga pacifica]; 895.45 s-1 for beta-1,3-xylan (20°C, pH 7.5, 1.5 mM NaCl) [Flammeovirga pacifica]
kcat/KM: 97.82 mM-1 s-1 for beta-1,3-xylan (20°C, pH 7.5, 0 mM NaCl) [Flammeovirga pacifica]; 104.59 mM-1 s-1 for glycol beta-1,3-xylan (20°C, pH 7.5, 0 mM NaCl) [Flammeovirga pacifica]; 148.99 mM-1 s-1 for beta-1,3-xylan (20°C, pH 7.5, 1.5 mM NaCl) [Flammeovirga pacifica]; 193.77 mM-1 s-1 for glycol beta-1,3-xylan (20°C, pH 7.5, 1.5 mM NaCl) [Flammeovirga pacifica]
Molecular weight: 40510 Da (calculated from sequence) [Flammeovirga pacifica]
pH optimum: 7 (without NaCl) [Flammeovirga pacifica]; 7.5 (in the present of 1.5 mol/l NaCl) [Flammeovirga pacifica]
Temperature optimum: 20 °C (without NaCl) [Flammeovirga pacifica]; 30 °C (in the present of 1.5 mol/l NaCl) [Flammeovirga pacifica]
Thermal stability: the thermal stability of the Xyl512 improves significantly. The enzyme entirely loses its activity after incubating at 40°C for 60 min without NaCl, but it remains 80% of activity after being incubated for 90 min in the presence of 1.5 mol/l NaCl [Flammeovirga pacifica]; 20 °C (the enzyme is stable at 20°C after incubating for 90 min at pH 7.0) [Flammeovirga pacifica]; 30 °C (the enzyme loses more than 60% of its original activity at 30°C for 30 min) [Flammeovirga pacifica]; 40 °C (the enzyme loses more than 80% of its original activity at 40°C for 15 min) [Flammeovirga pacifica]
Cloning: expression in Escherichia coli BL21 [Flammeovirga pacifica]

Enzyme: EC 3.2.1.32: endo-1,3-beta-xylanase.
Class: Hydrolases > Glycosylases > Glycosidases, i.e. enzymes that hydrolyse O- and S-glycosyl compounds
Synonyms: More, endo-1,3-beta-xylanase, xylanase, endo-1,3-, endo-1,3-xylanase, 1,3-beta-xylanase, xylanase, 1,3-xylanase, beta-1,3-xylanase, endo-beta-1,3-xylanase, TxyA, XYL4, Xyn26A, 1,3-beta-D-xylan xylanohydrolase, Xyl512, xylII
MetaCyc pathways: (1,3)-beta-D-xylan degradation
Aoki 1988, Protein: AX-4
Chen 1986a, Protein: A-07 [Aspergillus terreus, Aspergillus terreus A-07]
Chen 1986b, Protein: A-07 [Aspergillus terreus, Aspergillus terreus A-07]
Horikoshi 1973, Protein: No. C-59-2 [Bacillus sp. (in: Bacteria), Bacillus sp. (in: Bacteria) No. C-59-2]
Araki 1987, Protein: AX-4
Araki 2000, Protein: XY-214 [Vibrio sp., Vibrio sp. XY-214]
Yamaura 1990, Protein: PT-5 [Pseudomonas sp., Pseudomonas sp. PT-5]
Araki 1998, Protein: XY-234 [Alcaligenes sp., Alcaligenes sp. XY-234]
Araki 1999, Protein: XY-214 [Vibrio sp., Vibrio sp. XY-214]
Sa-Pereira 2004, Protein: CCMI 966, enzymes alkaline Xyl I, neutral Xyl II
Sa-Pereira 2002, Protein: CCMI 966, enzyme Xyl II
Sakaguchi 2004, Names used: beta-1,3-xylanase
Kiyohara 2005, Names used: XYL4
Kiyohara 2006, Names used: beta-1,3-xylanase [Vibrio sp.]
Kiyohara 2009, Protein: xyl4 (D5MP61) (gene xyl4)
Kiyohara 2009, Names used: beta-1,3-xylanase; XYL4 is a modular enzyme composed of an N-terminal catalytic module belonging to glycoside hydrolase family 26 and two putative carbohydrate-binding modules belonging to family 31 in the C-terminal region; XYL4
Umemoto 2012, Protein: txyA (Q9LCB9) [Vibrio sp., Vibrio sp. XY-214]
Umemoto 2012, Names used: TxyA [Vibrio sp.]
Okazaki 2013, Protein: CTN_0617 (B9K760) [Thermotoga neapolitana, Thermotoga neapolitana DSM 4359]
Okazaki 2013, Names used: 1,3-beta-D-xylan xylanohydrolase [Thermotoga neapolitana]; beta-1,3-xylanase [Thermotoga neapolitana]; Xyn26A [Thermotoga neapolitana]
Kudou 2015, Protein: P700755_003005 (K4IH51)
Kudou 2015, Names used: beta-1,3-xylanase; Xyn26A
Goddard-Borger 2012, Protein: xyl4 (D5MP61)
Goddard-Borger 2012, Names used: endo-1,3-xylanase; XYL4
Liang 2015, Protein: A0A0A1C3U6 [Brevundimonas vesicularis, Brevundimonas vesicularis MA103]
Liang 2015, Names used: xylII [Brevundimonas vesicularis]
Cai 2018, Protein: A0A1S1YTI6 [Flammeovirga pacifica, Flammeovirga pacifica WPAGA1]
Cai 2018, Names used: Xyl512 [Flammeovirga pacifica]